cholanic acid
Mus musculus, Comparative Toxicogenomics Database, MeSH C007036

Interactions in context:
- cholanic acid binds to and results in increased activity of VDR protein (PMID 21291553)
- cholanic acid binds to and results in increased activity of VDR protein mutant form (PMID 21291553)
